Relations of Homo sapiens CXCR5 in Comparative Toxicogenomics Database, through Pathway Commons
This database curates links between chemicals and genes. Its gene-to-gene pairs are inferred by rule, often only because both genes are linked to the same chemical, so the cited papers may not show a direct effect.

CXCR5 changes the state of ALG2 [PMID 12055238, 18997320]; ALOX5 [PMID 7577949, 12055238]; ALPP [PMID 12055238, 16815919]; ANXA5 [PMID 11578147, 12055238, 16076491]; AOC1 [PMID 12055238, 12072962]; BID [PMID 12055238, 19284563]; CALM1 [PMID 12055238, 15381065, 15628869]; CAPN1 [PMID 12055238, 31398423]; CASR [PMID 12055238]; CDK5R1 [PMID 12055238, 18242949]; CP [PMID 12055238, 17242517]; F8 [PMID 11513607, 12055238]; GABBR1 [PMID 12055238, 15627515]; GABBR2 [PMID 12055238, 15627515]; GAST [PMID 9277405, 12055238]; IL1B [PMID 12055238, 21320518]; IL2 [PMID 12055238, 21320518]; ITGB1BP2 [PMID 12055238, 23184943]; ITIH1 [PMID 12055238, 16768462]; ITIH2 [PMID 12055238, 16768462]; MARCO [PMID 12055238, 18836211]; MGP [PMID 12055238, 18369157]; MMP2 [PMID 12055238, 22314268]; MMP9 [PMID 12055238, 22314268]; OCLN [PMID 11054866, 12055238].
CXCR5 changes the state of PCDH19 [PMID 12055238, 18469813]; PRL [PMID 6197504, 12055238]; PRLR [PMID 6197504, 12055238]; PTK2 [PMID 10640419, 11054866, 12055238, 29803841]; RYR1 [PMID 12055238, 15381065, 15628869]; S100A13 [PMID 12055238, 16766622]; S100A2 [PMID 12055238, 17239974]; S100A8 [PMID 12055238, 17050004]; S100A9 [PMID 12055238, 17050004]; SOD1 [PMID 12055238]; SUGT1 [PMID 12055238, 23184943]; TJP1 [PMID 11054866, 12055238]; TNFAIP6 [PMID 12055238, 16768462]; TNNC1 [PMID 12055238, 18212018]; UMOD [PMID 12055238, 35263610]; WNT5A [PMID 12055238, 24658506].
CXCR5 controls production of Ca ++ [PMID 12055238].
CXCR5 has its expression controlled by AHR [PMID 20064835].
CXCR5 is affected by 2,3,7,8-tetrachlorodibenzodioxine [PMID 20064835]; Arsenic [PMID 19962721, 24675094]; CGP 52608 [PMID 28238834]; L-ascorbic acid [PMID 16443354]; N(alpha)-methyl-L-tryptophan [PMID 31054353]; S-(1,2-dichlorovinyl)-L-cysteine [PMID 35811015]; all-trans-retinoic acid [PMID 15498508, 16443354, 33167477]; aripiprazole [PMID 31476115]; benzo[a]pyrene [PMID 20064835, 27901495, 30453624]; butanal [PMID 26079696]; endocannabinoid [PMID 30102254]; fluoride salt [PMID 19962721]; fumonisin B1 [PMID 27757495]; lead(0) [PMID 19921347]; ozone [PMID 31476115]; pentanal [PMID 26079696]; pevonedistat [PMID 24634471]; sodium arsenite [PMID 34032870]; sulforaphane [PMID 26833863]; tamibarotene [PMID 15498508]; zearalenone [PMID 27757495].
CXCR5 is in a complex with CXCL13; RORA.